Ursodeoxycholic Acid
Rodentia, Comparative Toxicogenomics Database, MeSH D014580

Ursodeoxycholic Acid results in decreased expression of:
- CEBPB (PMID 18444174)

Interactions in context:
- Ursodeoxycholic Acid inhibits the reaction [Azoxymethane results in increased expression of PTGS2] (PMID 18444174)
